iSDY_1059: Cofactor and Prosthetic Group Biosynthesis (part 1 of 2)
Organism: Shigella dysenteriae Sd197
220 reactions and 172 genes.

1. Acyl-carrier protein synthase (ACPS1), EC 2.7.8.7
   Apoprotein + CoA -> Acyl carrier protein + H+ + Adenosine 3',5'-bisphosphate  (cytosol)
   Genes: yhhU [SDY_3630] or acpS [SDY_2804]

2. 4-amino-4-deoxychorismate synthase (ADCS), EC 2.6.1.85
   Chorismate + L-Glutamine -> 4-amino-4-deoxychorismate + L-Glutamate  (cytosol)
   Genes: pabA [SDY_3522] and pabB [SDY_1718]

3. 4-aminobenzoate synthase (ADCL), EC 4.1.3.38
   4-amino-4-deoxychorismate -> 4-Aminobenzoate + H+ + Pyruvate  (cytosol)
   Genes: pabC [SDY_2054]

4. Dihydropteroate synthase (DHPS2), EC 2.5.1.15
   4-Aminobenzoate + 6-hydroxymethyl-dihydropterin pyrophosphate -> Dihydropteroate + Diphosphate  (cytosol)
   Genes: folP [SDY_3358]

5. Dihydrofolate synthase (DHFS), EC 6.3.2.12, 6.3.2.17
   ATP + Dihydropteroate + L-Glutamate -> ADP + 7,8-Dihydrofolate + H+ + Phosphate  (cytosol)
   Genes: folC [SDY_2514]

6. Dihydrofolate reductase (DHFR), EC 1.5.1.3
   7,8-Dihydrofolate + H+ + NADPH <-> NADP+ + 5,6,7,8-Tetrahydrofolate  (cytosol)
   Genes: ydgB [SDY_1547] or folA [SDY_0071]

7. 1-deoxy-D-xylulose 5-phosphate synthase (DXPS), EC 2.2.1.7
   Glyceraldehyde 3-phosphate + H+ + Pyruvate -> CO2 + 1-deoxy-D-xylulose 5-phosphate  (cytosol)
   Genes: dxs [SDY_0310]

8. 1-deoxy-D-xylulose reductoisomerase (DXPRIi), EC 1.1.1.267
   1-deoxy-D-xylulose 5-phosphate + H+ + NADPH -> 2-C-methyl-D-erythritol 4-phosphate + NADP+  (cytosol)
   Genes: yaeM [SDY_0189]

9. 2-C-methyl-D-erythritol 4-phosphate cytidylyltransferase (MEPCT), EC 2.7.7.60
   2-C-methyl-D-erythritol 4-phosphate + CTP + H+ -> 4-(cytidine 5'-diphospho)-2-C-methyl-D-erythritol + Diphosphate  (cytosol)
   Genes: ygbP [SDY_2946]

10. 4-(cytidine 5'-diphospho)-2-C-methyl-D-erythritol kinase (CDPMEK), EC 2.7.1.148
   4-(cytidine 5'-diphospho)-2-C-methyl-D-erythritol + ATP -> 2-phospho-4-(cytidine 5'-diphospho)-2-C-methyl-D-erythritol + ADP + H+  (cytosol)
   Genes: ychB [SDY_1257]

11. 2-C-methyl-D-erythritol 2,4-cyclodiphosphate synthase (MECDPS), EC 4.6.1.12
   2-phospho-4-(cytidine 5'-diphospho)-2-C-methyl-D-erythritol -> 2-C-methyl-D-erythritol 2,4-cyclodiphosphate + CMP  (cytosol)
   Genes: ygbB [SDY_2945]

12. 2C-methyl-D-erythritol 2,4 cyclodiphosphate dehydratase (MECDPDH5)
   2-C-methyl-D-erythritol 2,4-cyclodiphosphate + 2 Flavodoxin reduced + H+ -> 2 Flavodoxin semi oxidized + 1-hydroxy-2-methyl-2-(E)-butenyl 4-diphosphate + H2O  (cytosol)
   Genes: (fldB [SDY_3187] and gcpE [SDY_2711]) or (fldA [SDY_0624] and gcpE [SDY_2711])

13. 1-hydroxy-2-methyl-2-(E)-butenyl 4-diphosphate reductase (dmpp) (DMPPS), EC 1.17.1.2
   1-hydroxy-2-methyl-2-(E)-butenyl 4-diphosphate + H+ + NADH -> Dimethylallyl diphosphate + H2O + NAD+  (cytosol)
   Genes: lytB [SDY_0051]

14. Dimethylallyltranstransferase (DMATT), EC 2.5.1.1
   Dimethylallyl diphosphate + Isopentenyl diphosphate -> Geranyl diphosphate + Diphosphate  (cytosol)
   Genes: ispA [SDY_0309]

15. Geranyltranstransferase (GRTT), EC 2.5.1.10
   Geranyl diphosphate + Isopentenyl diphosphate -> Farnesyl diphosphate + Diphosphate  (cytosol)
   Genes: ispA [SDY_0309]

16. Octaprenyl pyrophosphate synthase (OCTDPS), EC 2.5.1.90
   Farnesyl diphosphate + 5 Isopentenyl diphosphate -> All-trans-Octaprenyl diphosphate + 5 Diphosphate  (cytosol)
   Genes: ispB [SDY_3368]

17. 1,4-dihydroxy-2-naphthoate octaprenyltransferase (DHNAOT4), EC 2.5.1.74
   1,4-Dihydroxy-2-naphthoate + H+ + All-trans-Octaprenyl diphosphate -> 2-Demethylmenaquinol 8 + CO2 + Diphosphate  (cytosol)
   Genes: menA [SDY_3807]

18. S-adenosylmethione:2-demthylmenaquinole methyltransferase (menaquinone 8) (AMMQLT8), EC 2.1.1.163
   2-Demethylmenaquinol 8 + S-Adenosyl-L-methionine -> S-Adenosyl-L-homocysteine + H+ + Menaquinol 8  (cytosol)
   Genes: ubiE [SDY_3910]

19. Hydroxybenzoate octaprenyltransferase (HBZOPT), EC 2.5.1.39
   4-Hydroxybenzoate + All-trans-Octaprenyl diphosphate -> 3-Octaprenyl-4-hydroxybenzoate + Diphosphate  (cytosol)
   Genes: ubiA [SDY_4534]

20. Octaprenyl-hydroxybenzoate decarboxylase (OPHBDC), EC 4.1.1.98
   3-Octaprenyl-4-hydroxybenzoate + H+ -> 2-Octaprenylphenol + CO2  (cytosol)
   Genes: yigC [SDY_3902] and ubiX [SDY_2510]

21. 2-Octaprenylphenol hydroxylase (OPHHX)
   2-Octaprenylphenol + 0.5 O2 -> 2-Octaprenyl-6-hydroxyphenol  (cytosol)
   Genes: yigR [SDY_3908]

22. 2-octaprenyl-6-hydroxyphenol methylase (OHPHM), EC 2.1.1.222
   2-Octaprenyl-6-hydroxyphenol + S-Adenosyl-L-methionine -> 2-Octaprenyl-6-methoxyphenol + S-Adenosyl-L-homocysteine + H+  (cytosol)
   Genes: ubiG [SDY_2424]

23. 2-octaprenyl-6-methoxyphenol hydroxylase (OMPHHX)
   2-Octaprenyl-6-methoxyphenol + 0.5 O2 -> 2-Octaprenyl-6-methoxy-1,4-benzoquinol  (cytosol)
   Genes: ubiH [SDY_3174]

24. 2-Octaprenyl-6-methoxy-benzoquinol methylase (OMBZLM), EC 2.1.1.201
   2-Octaprenyl-6-methoxy-1,4-benzoquinol + S-Adenosyl-L-methionine -> 2-Octaprenyl-3-methyl-6-methoxy- 1,4-benzoquinol + S-Adenosyl-L-homocysteine + H+  (cytosol)
   Genes: ubiE [SDY_3910]

25. 2-Octaprenyl-3-methyl-6-methoxy-1,4-benzoquinol hydroxylase (OMMBLHX)
   2-Octaprenyl-3-methyl-6-methoxy- 1,4-benzoquinol + 0.5 O2 -> 2-Octaprenyl-3-methyl-5-hydroxy-6-methoxy-1,4-benzoquinol  (cytosol)
   Genes: yleB [SDY_0598]

26. 3-Dimethylubiquinonol 3-methyltransferase (DMQMT), EC 2.1.1.64
   2-Octaprenyl-3-methyl-5-hydroxy-6-methoxy-1,4-benzoquinol + S-Adenosyl-L-methionine -> S-Adenosyl-L-homocysteine + H+ + Ubiquinol-8  (cytosol)
   Genes: ubiG [SDY_2424]

27. 2-Octaprenyl-3-methyl-6-methoxy-1,4-benzoquinol hydroxylase (anaerobic) (OMMBLHX3)
   2-Octaprenyl-3-methyl-6-methoxy- 1,4-benzoquinol + 2 ATP + 3 H2O + NAD+ -> 2-Octaprenyl-3-methyl-5-hydroxy-6-methoxy-1,4-benzoquinol + 2 ADP + 3 H+ + NADH + 2 Phosphate  (cytosol)

28. 2-octaprenyl-6-methoxyphenol hydroxylase (anaerobic) (OMPHHX3)
   2-Octaprenyl-6-methoxyphenol + 2 ATP + 3 H2O + NAD+ -> 2-Octaprenyl-6-methoxy-1,4-benzoquinol + 2 ADP + 3 H+ + NADH + 2 Phosphate  (cytosol)

29. 2-Octaprenylphenol hydroxylase (anaerobic) (OPHHX3)
   2-Octaprenylphenol + 2 ATP + 3 H2O + NAD+ -> 2-Octaprenyl-6-hydroxyphenol + 2 ADP + 3 H+ + NADH + 2 Phosphate  (cytosol)

30. Undecaprenyl diphosphate synthase (UDCPDPS), EC 2.5.1.31
   Farnesyl diphosphate + 8 Isopentenyl diphosphate -> 8 Diphosphate + Undecaprenyl diphosphate  (cytosol)
   Genes: yaeS [SDY_0190]

31. Isopentenyl-diphosphate D-isomerase (IPDDI), EC 5.3.3.2
   Isopentenyl diphosphate <-> Dimethylallyl diphosphate  (cytosol)
   Genes: SDY_3193

32. 1-hydroxy-2-methyl-2-(E)-butenyl 4-diphosphate reductase (ipdp) (IPDPS), EC 1.17.1.2
   1-hydroxy-2-methyl-2-(E)-butenyl 4-diphosphate + H+ + NADH -> H2O + Isopentenyl diphosphate + NAD+  (cytosol)
   Genes: lytB [SDY_0051]

33. 2C-methyl-D-erythritol 2,4 cyclodiphosphate dehydratase (MECDPDH2)
   2-C-methyl-D-erythritol 2,4-cyclodiphosphate + NADH -> 1-hydroxy-2-methyl-2-(E)-butenyl 4-diphosphate + H2O + NAD+  (cytosol)
   Genes: gcpE [SDY_2711]

34. Pyridoxine 5'-phosphate synthase (PDX5PS)
   1-deoxy-D-xylulose 5-phosphate + NAD+ + O-Phospho-4-hydroxy-L-threonine -> CO2 + 2 H2O + H+ + NADH + Pyridoxine 5'-phosphate + Phosphate  (cytosol)
   Genes: pdxA [SDY_0077] and pdxJ [SDY_2805]

35. Pyridoxine 5'-phosphate oxidase (anaerboic (PDX5PO2)
   NAD+ + Pyridoxine 5'-phosphate -> H+ + NADH + Pyridoxal 5'-phosphate  (cytosol)

36. D-alanine transaminase (ALATA_D2)
   D-Alanine + Pyridoxal 5'-phosphate -> Pyridoxamine 5'-phosphate + Pyruvate  (cytosol)
   Genes: glyA [SDY_2741] or ybjU [SDY_2393]

37. Hypothetical enyme (HYPOE), EC 3.1.3.74
   H2O + Pyridoxamine 5'-phosphate -> Phosphate + Pyridoxamine  (cytosol)

38. Pyridoxamine kinase (PYDAMK), EC 2.7.1.35
   ATP + Pyridoxamine -> ADP + H+ + Pyridoxamine 5'-phosphate  (cytosol)
   Genes: pdxK [SDY_2615]

39. Pyridoxamine 5'-phosphate oxidase (PYAM5PO), EC 1.4.3.5
   H2O + O2 + Pyridoxamine 5'-phosphate -> Hydrogen peroxide + Ammonium + Pyridoxal 5'-phosphate  (cytosol)
   Genes: pdxH [SDY_1861]

40. Alanine transaminase (ALATA_L2)
   L-Alanine + Pyridoxal 5'-phosphate -> Pyridoxamine 5'-phosphate + Pyruvate  (cytosol)
   Genes: ybjU [SDY_2393] or glyA [SDY_2741]

41. Pyridoxal 5-phosphate phosphatase (PYDXPP), EC 3.1.3.74
   H2O + Pyridoxal 5'-phosphate -> Phosphate + Pyridoxal  (cytosol)
   Genes: cof [SDY_0383] or SDY_3917

42. Pyridoxal kinase (PYDXK), EC 2.7.1.35
   ATP + Pyridoxal -> ADP + H+ + Pyridoxal 5'-phosphate  (cytosol)
   Genes: pdxY [SDY_1859] or pdxK [SDY_2615]

43. Pyridoxine 5'-phosphate oxidase (PDX5POi), EC 1.4.3.5
   O2 + Pyridoxine 5'-phosphate -> Hydrogen peroxide + Pyridoxal 5'-phosphate  (cytosol)
   Genes: pdxH [SDY_1861]

44. Thiazole phosphate synthesis (THZPSN3)
   ATP + Dehydroglycine + 1-deoxy-D-xylulose 5-phosphate + H+ + IscS with bound sulfur + NADPH -> 4-Methyl-5-(2-phosphoethyl)-thiazole + AMP + CO2 + 2 H2O + IscS sulfur acceptor protein + NADP+ + Diphosphate  (cytosol)
   Genes: yfhO [SDY_2726] and thiF [SDY_3734] and thiH [SDY_3737] and yajK [SDY_0307] and thiS [SDY_3735]

45. Thiamine-phosphate diphosphorylase (TMPPP), EC 2.5.1.3
   2-Methyl-4-amino-5-hydroxymethylpyrimidine diphosphate + 4-Methyl-5-(2-phosphoethyl)-thiazole + H+ -> Diphosphate + Thiamin monophosphate  (cytosol)
   Genes: thiE [SDY_3733]

46. Thiamine-phosphate kinase (TMPK), EC 2.7.4.16
   ATP + Thiamin monophosphate -> ADP + Thiamine diphosphate  (cytosol)
   Genes: thiL [SDY_0317]

47. Thiamin pyrophosphatase (TDP), EC 3.6.1.-, 3.6.1.15
   H2O + Thiamine diphosphate -> H+ + Phosphate + Thiamin monophosphate  (cytosol)
   Genes: SDY_2018

48. ThDP adenylyl transferase (ThDPAT), EC 2.7.7
   ADP + H+ + Thiamine diphosphate -> Adenosine thiamine triphosphate + Phosphate  (cytosol)

49. ISC Cysteine desulfuration (ICYSDS)
   L-Cysteine + IscS sulfur acceptor protein -> L-Alanine + IscS with bound sulfur  (cytosol)
   Genes: yfhO [SDY_2726]

50. 8-amino-7-oxononanoate synthase (AOXSr2), EC 2.3.1.47
   L-Alanine + Pimeloyl-[acyl-carrier protein] -> 8-Amino-7-oxononanoate + Acyl carrier protein + CO2  (cytosol)
   Genes: bioF [SDY_0830]

51. Adenosylmethionine-8-amino-7-oxononanoate transaminase (AMAOTr), EC 2.6.1.62
   8-Amino-7-oxononanoate + S-Adenosyl-L-methionine <-> S-Adenosyl-4-methylthio-2-oxobutanoate + 7,8-Diaminononanoate  (cytosol)
   Genes: bioA [SDY_0832]

52. Dethiobiotin synthase (DBTS), EC 6.3.3.3
   ATP + CO2 + 7,8-Diaminononanoate -> ADP + Dethiobiotin + 3 H+ + Phosphate  (cytosol)
   Genes: bioD [SDY_0828]

53. Biotin synthase (BTS5)
   [2Fe-2S] iron-sulfur cluster + S-Adenosyl-L-methionine + Dethiobiotin -> [2Fe-1S] desulfurated iron-sulfur cluster + Biotin + 5'-Deoxyadenosine + H+ + L-Methionine  (cytosol)
   Genes: bioB [SDY_0831]

54. ISC [2Fe-2S] regeneration (I2FE2SR)
   [2Fe-1S] desulfurated iron-sulfur cluster + IscS with bound sulfur + IscU scaffold protein -> 4 H+ + IscS sulfur acceptor protein + IscU with bound [2Fe-2S] cluster  (cytosol)
   Genes: yfhO [SDY_2726] and SDY_2725

55. ISC [2Fe-2S] Synthesis II (I2FE2SS2)
   FADH2 + 2 Fe2+ + 2 IscS with bound sulfur + IscU with bound [2Fe-2S] cluster -> FAD + 6 H+ + 2 IscS sulfur acceptor protein + IscU with two bound [2Fe-2S] clusters  (cytosol)
   Genes: cyaY [SDY_3938] and yfhO [SDY_2726] and SDY_2725

56. ISC [4Fe-4S] Reduction (I4FE4SR)
   FADH2 + 2 H+ + IscU with two bound [2Fe-2S] clusters -> FAD + IscU with bound [4Fe-4S] cluster  (cytosol)
   Genes: SDY_2725

57. ISC [4Fe-4S] Transfer (I4FE4ST)
   4 H+ + IscU with bound [4Fe-4S] cluster -> [4Fe-4S] iron-sulfur cluster + IscU scaffold protein  (cytosol)
   Genes: yfhF [SDY_2724] and SDY_2725

58. Iron-sulfur cluster damage (peroxide, spontaneous) (FESD1s)
   2 [4Fe-4S] iron-sulfur cluster + Hydrogen peroxide + 2 H+ -> 2 [3Fe-4S] damaged iron-sulfur cluster + 2 Iron (Fe3+) + 2 H2O  (cytosol)
   Genes: none (spontaneous)

59. Iron-sulfur cluster repair (FESR)
   [3Fe-4S] damaged iron-sulfur cluster + Fe2+ -> [4Fe-4S] iron-sulfur cluster  (cytosol)
   Genes: ytfE [SDY_4379]

60. Iron-sulfur cluster damage (nitrous oxide, spontaneous) (FESD2s)
   2 [4Fe-4S] iron-sulfur cluster + 2 H+ + 2 Nitric oxide -> 2 [3Fe-4S] damaged iron-sulfur cluster + 2 Iron (Fe3+) + H2O + Nitrous oxide  (cytosol)
   Genes: none (spontaneous)

61. Fe(III) reduction (FE3Ri)
   FADH2 + 2 Iron (Fe3+) -> FAD + 2 Fe2+ + 2 H+  (cytosol)
   Genes: ubiB [SDY_3901]

62. Ferrochelatase (FCLT), EC 4.99.1.1
   Fe2+ + Protoporphyrin -> 2 H+ + Protoheme  (cytosol)
   Genes: hemH [SDY_0444]

63. ISC [2Fe-2S] Synthesis (I2FE2SS)
   FADH2 + 2 Fe2+ + 2 IscS with bound sulfur + IscU scaffold protein -> FAD + 6 H+ + 2 IscS sulfur acceptor protein + IscU with bound [2Fe-2S] cluster  (cytosol)
   Genes: cyaY [SDY_3938] and yfhO [SDY_2726] and SDY_2725

64. ISC [2Fe-2S] Transfer (I2FE2ST)
   4 H+ + IscU with bound [2Fe-2S] cluster -> [2Fe-2S] iron-sulfur cluster + IscU scaffold protein  (cytosol)
   Genes: yfhF [SDY_2724] and SDY_2725

65. Sirohydrochlorin ferrochelatase (SHCHF), EC 4.99.1.4
   Fe2+ + Sirohydrochlorin -> 3 H+ + Siroheme  (cytosol)
   Genes: cysG [SDY_3530]

66. SUF [2Fe-2S] Synthesis (S2FE2SS)
   ATP + FADH2 + 2 Fe2+ + H2O + SufBCD scaffold complex + 2 SufSE with bound sulfur -> ADP + FAD + 7 H+ + Phosphate + SufBCD with bound [2Fe-2S] cluster + 2 SufSE sulfur acceptor complex  (cytosol)
   Genes: cyaY [SDY_3938] and ynhE [SDY_1914] and ynhD [SDY_1913] and ynhC [SDY_1912] and ynhA [SDY_1910] and SDY_1911

67. SUF [2Fe-2S] Synthesis II (S2FE2SS2)
   ATP + FADH2 + 2 Fe2+ + H2O + SufBCD with bound [2Fe-2S] cluster + 2 SufSE with bound sulfur -> ADP + FAD + 7 H+ + Phosphate + SufBCD with two bound [2Fe-2S] clusters + 2 SufSE sulfur acceptor complex  (cytosol)
   Genes: cyaY [SDY_3938] and ynhE [SDY_1914] and ynhD [SDY_1913] and ynhC [SDY_1912] and ynhA [SDY_1910] and SDY_1911

68. SUF [4Fe-4S] Reduction (S4FE4SR)
   FADH2 + 2 H+ + SufBCD with two bound [2Fe-2S] clusters -> FAD + SufBCD with bound [4Fe-4S] cluster  (cytosol)
   Genes: ynhE [SDY_1914] and ynhD [SDY_1913] and ynhC [SDY_1912]

69. SUF Cysteine desulfuration (SCYSDS)
   L-Cysteine + SufSE sulfur acceptor complex -> L-Alanine + SufSE with bound sulfur  (cytosol)
   Genes: ynhA [SDY_1910] and SDY_1911

70. SUF [2Fe-2S] regeneration (S2FE2SR)
   [2Fe-1S] desulfurated iron-sulfur cluster + ATP + H2O + SufBCD scaffold complex + SufSE with bound sulfur -> ADP + 5 H+ + Phosphate + SufBCD with bound [2Fe-2S] cluster + SufSE sulfur acceptor complex  (cytosol)
   Genes: ynhE [SDY_1914] and ynhD [SDY_1913] and ynhC [SDY_1912] and ynhA [SDY_1910] and SDY_1911

71. Lipoate synthase (LIPOS)
   [4Fe-4S] iron-sulfur cluster + 2 S-Adenosyl-L-methionine + H+ + NAD+ + Octanoate (protein bound) -> [2Fe-2S] iron-sulfur cluster + 2 5'-Deoxyadenosine + 2 Fe2+ + Lipoate (protein bound) + 2 L-Methionine + NADH  (cytosol)
   Genes: lipA [SDY_0550]

72. 5'-deoxyadenosine nuclosidase (5DOAN)
   5'-Deoxyadenosine + H2O -> 5'-deoxyribose + Adenine  (cytosol)
   Genes: pfs [SDY_0175]

73. MoaD sulfuration (nadh, assumed) (MOADSUx)
   IscS with bound sulfur + MoaD Protein with bound AMP + NADH -> AMP + IscS sulfur acceptor protein + MoaD Protein with thiocarboxylate + NAD+  (cytosol)
   Genes: yfhO [SDY_2726] and moaD [SDY_0822]

74. Molybdopterin synthase (MPTS)
   Cyclic pyranopterin monophosphate + Copper + 2 MoaD Protein with thiocarboxylate -> 5 H+ + 2 MoaD Protein with carboxylate + Molybdopterin  (cytosol)
   Genes: moaD [SDY_0822] and moaE [SDY_0821]

75. Molybdopterin synthase sulfurylase (MPTSS)
   ATP + H+ + MoaD Protein with carboxylate -> MoaD Protein with bound AMP + Diphosphate  (cytosol)
   Genes: moeB [SDY_0761]

76. Molybdopterin adenylyltransferase (MPTAT), EC 2.7.7.75
   ATP + H+ + Molybdopterin -> Adenylated molybdopterin + Diphosphate  (cytosol)
   Genes: mog [SDY_0009]

77. Bis-molybdenum cofactor synthase (BMOCOS)
   Molybdenum cofactor + Adenylated molybdopterin -> AMP + Bis-molybdenum cofactor + Copper  (cytosol)
   Genes: moeA [SDY_0760]

78. Bis-molybdopterin guanine dinucleotide synthase (single GDP) (BMOGDS1)
   Bis-molybdenum cofactor + GTP + H+ -> Bis-molybdopterin mono-guanine dinucleotide + Diphosphate  (cytosol)
   Genes: mobA [SDY_3888] or (mobA [SDY_3888] and mobB [SDY_3889])

79. Bis-molybdopterin guanine dinucleotide synthase (BMOGDS2)
   Bis-molybdopterin mono-guanine dinucleotide + GTP + H+ -> Bis-molybdopterin guanine dinucleotide + Diphosphate  (cytosol)
   Genes: mobA [SDY_3888] or (mobA [SDY_3888] and mobB [SDY_3889])

80. Tungsten bispterin cofactor synthase (BWCOS)
   Adenylated molybdopterin + Tungsten binding cofactor -> AMP + Tungsten bispterin cofactor + Copper  (cytosol)
   Genes: moeA [SDY_0760]

81. Tungsten bispterin guanine dinucleotide synthase (single GDP) (BWCOGDS1)
   Tungsten bispterin cofactor + GTP + H+ -> Tungsten bispterin cofactor mono-guanine dinucleotide + Diphosphate  (cytosol)
   Genes: mobA [SDY_3888] or (mobA [SDY_3888] and mobB [SDY_3889])

82. Tungsten bispterin guanine dinucleotide synthase (BWCOGDS2)
   Tungsten bispterin cofactor mono-guanine dinucleotide + GTP + H+ -> Tungsten bispterin cofactor guanine dinucleotide + Diphosphate  (cytosol)
   Genes: mobA [SDY_3888] or (mobA [SDY_3888] and mobB [SDY_3889])

83. Molybdenum cofactor synthase (MOCOS)
   2 H+ + Molybdate + Adenylated molybdopterin -> AMP + Copper + H2O + Molybdenum cofactor  (cytosol)
   Genes: moeA [SDY_0760]

84. Molybdopterin guanine dinucleotide synthase (MOGDS)
   GTP + H+ + Molybdenum cofactor -> Molybdopterin guanine dinucleotide + Diphosphate  (cytosol)
   Genes: mobA [SDY_3888] or (mobA [SDY_3888] and mobB [SDY_3889])

85. Tungsten pterin cofactor synthase (WCOS)
   2 H+ + Adenylated molybdopterin + Tungstate -> AMP + Copper + H2O + Tungsten binding cofactor  (cytosol)
   Genes: moeA [SDY_0760]

86. Thiazole phosphate synthesis (THZPSN)
   ATP + L-Cysteine + 1-deoxy-D-xylulose 5-phosphate + L-Tyrosine -> 4-Hydroxy-benzyl alcohol + 4-Methyl-5-(2-phosphoethyl)-thiazole + L-Alanine + AMP + CO2 + H2O + H+ + Diphosphate  (cytosol)
   Genes: yfhO [SDY_2726] and thiF [SDY_3734] and (thiH [SDY_3737] and thiG [SDY_3736]) and yajK [SDY_0307] and thiS [SDY_3735]

87. Gamma-glutamylcysteine synthetase (GLUCYS), EC 6.3.2.2
   ATP + L-Cysteine + L-Glutamate -> ADP + Gamma-L-Glutamyl-L-cysteine + H+ + Phosphate  (cytosol)
   Genes: gshA [SDY_2885]

88. Glutathione synthetase (GTHS), EC 6.3.2.3
   ATP + Gamma-L-Glutamyl-L-cysteine + Glycine -> ADP + Reduced glutathione + H+ + Phosphate  (cytosol)
   Genes: gshB [SDY_3125]

89. Formaldehyde glutathione ligase (spontaneous) (FALGTHLs), EC 4.4.1.22
   Formaldehyde + Reduced glutathione <-> Hydroxymethylglutathione  (cytosol)
   Genes: none (spontaneous)

90. Glutathione oxidoreductase (GTHOr), EC 1.8.1.7
   Oxidized glutathione + H+ + NADPH <-> 2 Reduced glutathione + NADP+  (cytosol)
   Genes: gor [SDY_3562]

91. Glutamyl-tRNA synthetase (GLUTRS), EC 6.1.1.17, 6.1.1.24
   ATP + L-Glutamate + TRNA (Glu) -> AMP + L-Glutamyl-tRNA(Glu) + Diphosphate  (cytosol)
   Genes: gltX [SDY_2600]

92. Glutamyl-tRNA reductase (GLUTRR), EC 1.2.1.70
   L-Glutamyl-tRNA(Glu) + H+ + NADPH -> L-Glutamate 1-semialdehyde + NADP+ + TRNA (Glu)  (cytosol)
   Genes: hemA [SDY_1259]

93. Glutamate-1-semialdehyde aminotransferase (G1SAT), EC 5.4.3.8
   L-Glutamate 1-semialdehyde <-> 5-Amino-4-oxopentanoate  (cytosol)
   Genes: hemL [SDY_0170]

94. Porphobilinogen synthase (PPBNGS), EC 4.2.1.24
   2 5-Amino-4-oxopentanoate -> 2 H2O + H+ + Porphobilinogen  (cytosol)
   Genes: hemB [SDY_0501]

95. Hydroxymethylbilane synthase (HMBS), EC 2.5.1.61, 4.3.1.8
   H2O + 4 Porphobilinogen -> Hydroxymethylbilane + 4 Ammonium  (cytosol)
   Genes: hemC [SDY_3941]

96. Uroporphyrinogen-III synthase (UPP3S), EC 4.2.1.75
   Hydroxymethylbilane -> H2O + Uroporphyrinogen III  (cytosol)
   Genes: hemD [SDY_3942]

97. Uroporphyrinogen decarboxylase (uroporphyrinogen III) (UPPDC1), EC 4.1.1.37
   4 H+ + Uroporphyrinogen III -> 4 CO2 + Coproporphyrinogen III  (cytosol)
   Genes: hemE [SDY_3729]

98. Coproporphyrinogen oxidase (O2 required) (CPPPGO), EC 1.3.3.3
   Coproporphyrinogen III + 2 H+ + O2 -> 2 CO2 + 2 H2O + Protoporphyrinogen IX  (cytosol)
   Genes: hemF [SDY_2634]

99. Protoporphyrinogen oxidase (aerobic) (PPPGO), EC 1.3.3.4
   1.5 O2 + Protoporphyrinogen IX -> 3 H2O + Protoporphyrin  (cytosol)
   Genes: hemG [SDY_3895]

100. Protoporphyrinogen oxidase (anaerobic) (PPPGO3), EC 1.3.3.4
   3 Fumarate + Protoporphyrinogen IX -> Protoporphyrin + 3 Succinate  (cytosol)
   Genes: hemG [SDY_3895]

101. Oxygen Independent coproporphyrinogen-III oxidase (CPPPGO2), EC 1.3.98.3, 1.3.99.22
   2 S-Adenosyl-L-methionine + Coproporphyrinogen III -> 2 CO2 + 2 5'-Deoxyadenosine + 2 L-Methionine + Protoporphyrinogen IX  (cytosol)
   Genes: hemN [SDY_3876]

102. Uroporphyrinogen methyltransferase (UPP3MT), EC 2.1.1.107
   2 S-Adenosyl-L-methionine + Uroporphyrinogen III -> 2 S-Adenosyl-L-homocysteine + Dihydrosirohydrochlorin + H+  (cytosol)
   Genes: hemX [SDY_3943] or cysG [SDY_3530]

103. Sirohydrochlorin dehydrogenase (NAD) (SHCHD2), EC 1.3.1.76
   Dihydrosirohydrochlorin + NAD+ -> H+ + NADH + Sirohydrochlorin  (cytosol)
   Genes: cysG [SDY_3530]

104. Sirohydrochlorin cobaltochelatase (DSCLCOCH), EC 4.99.1.3
   Co2+ + Dihydrosirohydrochlorin -> Cobalt-precorrin-2 + 2 H+  (cytosol)
   Genes: cysG [SDY_3530]